# galactose-inhibitable lectin light subunit
KEGG ortholog K13971
Symbol: LGL

[Pathways]
  Amoebiasis (map05146)

[References]
  McCoy JJ et al. Structural analysis of the light subunit of the Entamoeba histolytica galactose-specific adherence lectin. J Biol Chem 268:24223-31 (1993) PMID:8226970
